SynGO synapse annotation of Gria2
Organism: Rattus norvegicus
Type: Gene Ontology causal activity model
Rationale: This study provides rules governing the trafficking of AMPA receptor sub-units into the synapse. GluA1 moves into synapses during LTP. GluA2 subunits move into the synapse constitutively.. Experimental description: Author confirms cDNA from rat.
Gene products: Gria2

Annotated activities:
1. transmitter-gated monoatomic ion channel activity involved in regulation of postsynaptic membrane potential, enabled by Gria2 [over expression analysis, patch-clamp recording: PMID 11348590]
   occurs in: Schaffer collateral - CA1 synapse [PMID 11348590]